Gene list: BREAKFIELD_PREDICTED_ATH-MIR156E
Species: Arabidopsis thaliana
Database: PlantGSEA
Description: Predicted targets of ath-miR156e according to Breakfield et al., Genome Research 2011.
Collection: other

Genes (19):
- AT1G62305 (Core-2/I-branching beta-1,6-N-acetylglucosaminyltransferase family protein)
- AT1G69170 (Squamosa promoter-binding protein-like (SBP domain) transcription factor family protein)
- AT2G21840 (Cysteine/Histidine-rich C1 domain family protein)
- AT2G46850 (Protein kinase superfamily protein)
- AT3G28690 (Protein kinase superfamily protein)
- MIR156d (microRNA ath-MIR156d precursor)
- MIR156e (ncRNA)
- MIR156f (ncRNA)
- MIR156g (ncRNA)
- SPL10 (squamosa promoter binding protein-like 10)
- SPL11 (squamosa promoter-like 11)
- SPL13A (Squamosa promoter-binding protein-like (SBP domain) transcription factor family protein)
- SPL13B (Squamosa promoter-binding protein-like (SBP domain) transcription factor family protein)
- SPL15 (squamosa promoter binding protein-like 15)
- SPL2
- SPL3 (squamosa promoter binding protein-like 3)
- SPL4 (squamosa promoter binding protein-like 4)
- SPL5 (squamosa promoter binding protein-like 5)
- SPL9 (squamosa promoter binding protein-like 9)
